Organism: Thermotoga maritima (strain ATCC 43589 / DSM 3109 / JCM 10099 / NBRC 100826 / MSB8)

Sub-pathway: L-homocysteine from S-adenosyl-L-homocysteine
Step 1 of 1: Adenosylhomocysteinase, gene ahcY (TM_0172), UniProt O51933, EC 3.13.2.1
  S-adenosyl-L-homocysteine + H2O = L-homocysteine + adenosine [RHEA:21708]
  Cofactors: NAD(+)
  Location: Cytoplasm
  Function: May play a key role in the regulation of the intracellular concentration of adenosylhomocysteine.
  Evidence for the pathway: by sequence model

Pathway: L-homocysteine biosynthesis (amino-acid biosynthesis) in Thermotoga maritima (strain ATCC 43589 / DSM 3109 / JCM 10099 / NBRC 100826 / MSB8).
